Organism: Homo sapiens
Source: UniProt location, location

Members (325):
- A1CF, ABCA4, ACSBG1, ACSL5, ADAMTS9, AGR2, AGR3, AHCY, AHCYL1, AHSA1, AIMP1, AMBP, AMBRA1, ANO7, ANO9, ANP32A, APBB2, APEX1, ARB2A, ARL6IP1, ARSA, ARSI, ASB11, ATG4B, ATP11B, ATP8A1, ATP8B1, B3GALNT2, BACE1, BACE2, BCL2L10, BNIP3L, BOK, BRSK2, C18orf32, C19orf12, CASQ1, CAVIN1, CBLN3, CCDC88B, CEMIP, CERT1, CGRRF1, CHERP, CHI3L1, CHODL, CHP1, CHRNA3, CIDEC, CLEC18A
- CLEC18B, CLEC18C, CLEC2D, CLIC1, CLN6, CLN8, CNBP, CNIH4, CNPY2, CNPY3, CPEB4, CPQ, CRABP2, CRAT, CRELD2, CTSW, CTTN, CYB5R4, DBI, DHRS1, DNAJC3, DNASE1L1, DNASE1L3, DPM1, DTNBP1, DUS2, ECPAS, ENTPD5, EPM2AIP1, FAF2, FAM20A, FAM20C, FCRLB, FGD5, FGFR3, FGFR4, FIBIN, FKBP9, FOS, GABARAPL1, GANAB, GASK1A, GDPD1, GDPD3, GET3, GGT2P, GHDC, GIMAP7, GIMAP8, GJA1
- GLUD1, GLYATL2, GPR85, HACE1, HADHB, HAP1, HAX1, HSD11B2, HSD17B11, HSD17B13, HSD17B3, HSPA13, HYAL3, IFIT2, IGLL1, INPP5K, ITPKB, KCNA1, KCNIP3, KCNIP4, KCNJ18, KCNQ1, KCNRG, KDR, KRTCAP2, LACC1, LDAH, LGI1, LOXL2, LRP5, LRP6, LSG1, LYNX1, LYPLA1, MAGT1, MAP3K5, MCFD2, MESD, METTL9, MLC1, MMP27, MPIG6B, MSRB3, MTMR6, MTMR9, MTTP, MYDGF, NBAS, NBEAL2, NCK1
- NCK2, NENF, NHLRC1, NLRP3, NOX5, NPC2, NPHS2, NPLOC4, NPTX1, NT5C3A, NUCB2, OAS1, OLFM1, OST4, OSTC, P2RX6, P3H1, P3H2, P3H3, P3H4, P4HB, PACS2, PARK7, PCK1, PCSK6, PCSK9, PCYT1B, PDCL2, PDCL3, PDE9A, PDIA3, PDILT, PDZD2, PEF1, PEMT, PGRMC2, PIK3C2B, PIP4K2C, PKD1, PKHD1, PLCD4, PLEKHF2, PLIN1, PNKD, POFUT1, POFUT2, PPT1, PRAP1, PRCD, PRDX4
- PRKCSH, PRKN, PROC, PROM1, PRSS50, PSEN1, PSMF1, PSMG1, PTP4A1, PTPN2, PXDN, PXDNL, PYCARD, RAB1A, RAB3GAP1, RAB3GAP2, RAET1G, RAET1L, RAP1GDS1, REEP1, RESP18, RIPK2, RNF115, RNF122, RNF183, RPL21, RPL34, RPN2, RSAD2, SCAPER, SCP2, SEC23IP, SELENOM, SEMA3B, SERAC1, SERPINA1, SERPINA2, SET, SIRT6, SLC30A9, SPAST, SPHK2, SQSTM1, SRP54, SRP68, SRP72, STAU2, STT3A, STT3B, SULF1
- SULF2, SYNCRIP, TCL1A, TECRL, TENM2, TFG, THBS1, THBS4, TICAM2, TMEM100, TMEM120A, TMEM235, TMEM258, TMEM64, TMEM8B, TMT1A, TMTC1, TMTC2, TMTC3, TMTC4, TOMT, TP53, TRAPPC1, TRAPPC2L, TRAPPC3, TRAPPC3L, TRAPPC4, TRAPPC5, TRAPPC6A, TRAPPC6B, TRAPPC9, TRIM32, TRPM4, TTMP, TXNRD3, UBE2G2, UBQLN1, UBQLN4, UBXN2A, UBXN2B, UFSP2, UGT8, ULBP1, ULBP2, USP17L1, USP17L10, USP17L11, USP17L12, USP17L13, USP17L15
- USP17L17, USP17L18, USP17L19, USP17L2, USP17L20, USP17L21, USP17L22, USP17L23, USP17L24, USP17L3, USP17L4, USP17L5, USP17L7, USP17L8, USP20, UVRAG, VCP, VCPIP1, VHL, VMA22, VPREB1, WASHC5, WDFY4, XBP1, ZFYVE1

Category: Endoplasmic reticulum